MNXR196796: 1-O-p-coumaroyl glucose:p-coumaroyl transferase

Reaction: D-glucose (MNXM1364061) + lampranthin I (MNXM1368285) = Betanin (MNXM1371652) + 1-O-[(E)-4-coumaroyl]-beta-D-glucose (MNXM8980)
Mass and charge balanced.
Compounds:
- D-glucose (MNXM1364061; chebi:4167), C6H12O6, charge 0, SMILES OC[C@H]1OC(O)[C@H](O)[C@@H](O)[C@@H]1O
- lampranthin I (MNXM1368285; seedM:cpd33809), C33H30N2O15, charge -2, SMILES O=C(/C=C/C1=CC=C(O)C=C1)OC[C@H]1O[C@@H](OC2=CC3=C(C=C2O)/[N+](=C/CC2=CC(C(=O)[O-])=N[C@H](C(=O)[O-])C2)[C@@H](C(=O)[O-])C3)[C@H](O)[C@@H](O)[C@@H]1O
- Betanin (MNXM1371652; seedM:cpd05447), C24H24N2O13, charge -2, SMILES O=C([O-])C1=N[C@H](C(=O)[O-])CC(C/C=[N+]2/C3=CC(O)=C(O[C@@H]4O[C@H](CO)[C@@H](O)[C@H](O)[C@H]4O)C=C3C[C@H]2C(=O)[O-])=C1
- 1-O-[(E)-4-coumaroyl]-beta-D-glucose (MNXM8980; chebi:71498), C15H18O8, charge 0, SMILES O=C(/C=C/C1=CC=C(O)C=C1)O[C@@H]1O[C@H](CO)[C@@H](O)[C@H](O)[C@H]1O

The same reaction in each source database:
- ModelSEED rxn42939 (1-O-p-coumaroyl glucose:p-coumaroyl transferase): Betanin + 1-O-coumaroyl-beta-D-glucose = D-Glucose + lampranthin I
